TSPYL2 (TSPY-like 2)
Signalling relations curated in SPIKE. Organism: Homo sapiens.

- Interacts with: GFI1B (IP) [PMID 16713569]; COIL (IP) [PMID 16713569]; TBR1 [PMID 15066269]; APTX (IP) [PMID 16713569]; CASK (IP) [PMID 16713569]